Cops5 (MGI:MGI:1349415)
GO-CAM causal activity model. Organism: Mus musculus.

Annotated activities:
- Cops5 acts causally upstream of or within regulation of DNA-templated transcription [author statement supported by traceable reference: PMID 9707402]
- Cops5 acts causally upstream of or within regulation of cell cycle (occurs in embryo; occurs in early embryonic cell (metazoa)) [mutant phenotype: PMID 15299027]
- Cops5 has protein binding; input Gps1 [physical interaction: PMID 9707402]
- Cops5 has protein binding; input Cops4 [physical interaction: PMID 9707402]
- Cops5 has protein binding; input Cops3 [physical interaction: PMID 9707402]
- Cops5 has protein binding; input Cops8 [physical interaction: PMID 9707402]
- Cops5 has protein binding; input Cops6 [physical interaction: PMID 9707402]
- Cops5 has protein binding; input Spag6l [physical interaction: PMID 31146259]
- Cops5 has protein binding; input Cops2 [physical interaction: PMID 9707402]
- Cops5 has transcription coactivator activity [author statement supported by traceable reference: PMID 9707402]
Other statements:
- Cops5 (part of COP9 signalosome) [direct assay: PMID 9707402]
- Cops5 (part of transcription regulator complex) [author statement supported by traceable reference: PMID 9707402]